Reaction catalysed:
- (2S,3R)-2-hydroxy-3-(indol-3-yl)butanoate + NAD(+) = (R)-3-(indol-3-yl)-2-oxobutanoate + NADH + H(+)
Rhea reactions: (2S,3R)-2-hydroxy-3-(indol-3-yl)butanoate + NAD(+) = (R)-3-(indol-3-yl)-2-oxobutanoate + NADH + H(+) (RHEA:10176)

Swiss-Prot proteins (1 in 1 organisms):
- Streptomyces griseus: ind2 (A0A0D4BSN8)

This is EC 1.1.1.397, beta-methylindole-3-pyruvate reductase.
Class: Oxidoreductases (EC 1.-.-.-) > Acting on the CH-OH group of donors (EC 1.1.-.-) > With NAD(+) or NADP(+) as acceptor (EC 1.1.1.-)
Comments:
- The enzyme, characterized from the bacterium Streptomyces griseus, participates in the biosynthesis of indolmycin, an antibacterial drug that inhibits the bacterial EC 6.1.1.2.
